Automatic matches of the figure's words to Homo sapiens gene names (unchecked): ENG

Caption: Terpenoid backbone biosynthetic pathway. Blue squares represent the genes identified through the KEGG database, green squares points the genes identified using the SEED database and red squares highlight the genes identified using both databases
Paper: Transcriptomic analysis of the red seaweed Laurencia dendroidea (Florideophyceae, Rhodophyta) and its microbiome. Louisi Souza de Oliveira, et al. BMC Genomics. 2012;13:487-487. PMC3534612, F6
Pathway figure: Terpenoid backbone biosynthetic pathway
